A mathematical model

Component synaptic_coupling
  values: g_syn_e_1_2 = 0.1 nanoS, g_syn_e_1_3 = 0.1 nanoS, g_syn_e_1_4 = 0.1 nanoS, g_syn_e_1_5 = 0.1 nanoS, g_syn_e_2_1 = 0.1 nanoS, g_syn_e_2_3 = 0.1 nanoS, g_syn_e_2_4 = 0.1 nanoS, g_syn_e_2_5 = 0.1 nanoS, g_syn_e_3_1 = 0.1 nanoS, g_syn_e_3_2 = 0.1 nanoS, g_syn_e_3_4 = 0.1 nanoS, g_syn_e_3_5 = 0.1 nanoS, g_syn_e_4_1 = 0.1 nanoS, g_syn_e_4_2 = 0.1 nanoS, g_syn_e_4_3 = 0.1 nanoS, g_syn_e_4_5 = 0.1 nanoS, g_syn_e_5_1 = 0.1 nanoS, g_syn_e_5_2 = 0.1 nanoS, g_syn_e_5_3 = 0.1 nanoS, g_syn_e_5_4 = 0.1 nanoS
  sum_g_syn_e_s = g_syn_e_1_2 * s1 + g_syn_e_1_3 * s1 + g_syn_e_1_4 * s1 + g_syn_e_1_5 * s1 + g_syn_e_2_1 * s2 + g_syn_e_2_3 * s2 + g_syn_e_2_4 * s2 + g_syn_e_2_5 * s2 + g_syn_e_3_1 * s3 + g_syn_e_3_2 * s3 + g_syn_e_3_4 * s3 + g_syn_e_3_5 * s3 + g_syn_e_4_1 * s4 + g_syn_e_4_2 * s4 + g_syn_e_4_3 * s4 + g_syn_e_4_5 * s4 + g_syn_e_5_1 * s5 + g_syn_e_5_2 * s5 + g_syn_e_5_3 * s5 + g_syn_e_5_4 * s5

This is Models of respiratory rhythm generation in the Pre-Botzinger complex. II. Populations of coupled pacemaker neurons (CellML model, repository biosimulations/biosimulations-physiome).

Publication: PMID 10400967

This CellML model represents a neuronal network with 5 cells. The model runs in OpenCell (but not in COR as it is a CellML 1.1 model). The units have been checked and they are consistent. It's unlikely that the CellML model perfectly replicates the results of the published model as in the paper, the values of g_syn_e were randomly selected from a normal distribution. Because random sampling can't yet be described in CellML the values of g_syn_e have all been set to 0.1nS in the current model.
ABSTRACT: We have proposed models for the ionic basis of oscillatory bursting of respiratory pacemaker neurons in the Pre-Botzinger complex. In this paper, we investigate the frequency control and synchronization of these model neurons when coupled by excitatory amino-acid-mediated synapses and controlled by convergent synaptic inputs modeled as tonic excitation. Simulations of pairs of identical cells reveal that increasing tonic excitation increases the frequency of synchronous bursting, while increasing the strength of excitatory coupling between the neurons decreases the frequency of synchronous bursting. Low levels of coupling extend the range of values of tonic excitation where synchronous bursting is found. Simulations of a heterogeneous population of 50-500 bursting neurons reveal coupling effects similar to those found experimentally in vitro: coupling increases the mean burst duration and decreases the mean burst frequency. Burst synchronization occurred over a wide range of intrinsic frequencies (0.1-1 Hz) and even in populations where as few as 10% of the cells were intrinsically bursting. Weak coupling, extreme parameter heterogeneity, and low levels of depolarizing input could contribute to the desynchronization of the population and give rise to quasiperiodic states. The introduction of sparse coupling did not affect the burst synchrony, although it did make the interburst intervals more irregular from cycle to cycle. At a population level, both parameter heterogeneity and excitatory coupling synergistically combine to increase the dynamic input range: robust synchronous bursting persisted across a much greater range of parameter space (in terms of mean depolarizing input) than that of a single model cell. This extended dynamic range for the bursting cell population indicates that cellular heterogeneity is functionally advantageous. Our modeled system accounts for the range of intrinsic frequencies and spiking patterns of inspiratory (I) bursting cells found in the Pre-Botzinger complex in neonatal rat brain stem slices in vitro. There is a temporal dispersion in the spiking onset times of neurons in the population, predicted to be due to heterogeneity in intrinsic neuronal properties, with neurons starting to spike before (pre-I), with (I), or after (late-I) the onset of the population burst. Experimental tests for a number of the model's predictions are proposed.
The original paper reference is cited below:
Models of respiratory rhythm generation in the Pre-Botzinger complex. II. Populations Of coupled pacemaker neurons, Butera RJ Jr, Rinzel J, Smith JC, 1999, Journal of Neurophysiology, 82, 398-415. PubMed ID: 10400967